One subsystem of Curated model of A. baumannii ATCC 19606 (BioModels MODEL2406250008), a genome-scale metabolic model of Acinetobacter baumannii ATCC 19606 = CIP 70.34 = JCM 6841: 2 reactions and 3 genes.

- L-Serine + Indole => L-Tryptophan + H2O in the cytoplasm. L-serine hydro-lyase (adding indole (EC 4.2.1.20, 4.2.1.122), encoded by PROKKA_01728 or PROKKA_01723.
- Shikimate + PQQ <=> 3-Dehydroshikimate + PQQH2 in the cytoplasm. Shikimate:pyrroloquinoline-quinone 3-oxidoreductase (EC 1.1.5.8), encoded by PROKKA_02752.

Subsystem: Phenylalanine, tyrosine and tryptophan biosynthesis; rn01100 Metabolic pathways; rn01110 Biosynthesis of secondary metabolites